EC 6.3.1.2: glutamine synthetase (BRENDA) (part 10 of 15)
Reaction: ATP + L-glutamate + NH3 = ADP + phosphate + L-glutamine

Protein in Lupinus luteus: studied in [Chen 1985]
Substrates and products in Lupinus luteus: ATP + L-Glu + NH4+ -> ADP + phosphate + L-Gln [Chen 1985]; Gln + hydroxylamine + ADP -> gamma-Glutamylhydroxamate + NH4+ + ? [Chen 1985]
Metals and ions in Lupinus luteus: Mg2+ (optimal ratio of Mg2+ to ATP is 3:1) [Chen 1985]
Activators (+) in Lupinus luteus: cysteine [Chen 1985]
Inhibitors (-) in Lupinus luteus: Ala [Chen 1985]; Asp [Chen 1985]; Ca2+ (strong inhibition of Mg2+-activated enzyme) [Chen 1985]; Co2+ (strong inhibition of Mg2+-activated enzyme) [Chen 1985]; Gly [Chen 1985]; Mn2+ (strong inhibition of Mg2+-activated enzyme) [Chen 1985]; combined inhibition by Gly, Ala and Ser is cumulative [Chen 1985]; phosphate (transferase assay an biosynthetic assay) [Chen 1985]; Ser [Chen 1985]
KM in Lupinus luteus: 0.0000597 mM for ADP (gamma-glutamyl transferase assay) [Chen 1985]; 0.0125 mM for NH4+ (biosynthetic assay) [Chen 1985]; 0.22 mM for ATP (biosynthetic assay) [Chen 1985]; 3.37 mM for hydroxylamine (gamma-glutamyl transferase assay) [Chen 1985]; 8.58 mM for Glu (biosynthetic assay) [Chen 1985]; 48.6 mM for Gln (gamma-glutamyl transferase assay) [Chen 1985]
Specific activity in Lupinus luteus: 62 µmol/min/mg (gamma-glutamylhydroxamate assay) [Chen 1985]
Localisation in Lupinus luteus: cytoplasm [Chen 1985]
Source tissue in Lupinus luteus: root nodule [Chen 1985]
Subunits in Lupinus luteus: x * 41500, SDS-PAGE [Chen 1985]
Molecular weight in Lupinus luteus: 41500 Da (x * 41500, SDS-PAGE) [Chen 1985]; 347000 Da (gel filtration) [Chen 1985]
pH optimum in Lupinus luteus: 6.5 (translase assay) [Chen 1985]; 7.9 (biosynthetic assay) [Chen 1985]
Stability in Lupinus luteus: keto compounds, e.g. 2-oxoglutarate, oxaloacetate or pyruvate, enhance stability during purification [Chen 1985]; mercaptoethanol and divalent metal ions are essential to maintain the enzyme activity [Chen 1985]

Protein in Glycine max: O82560, Q9FUK4 [Tian 2016]
Natural substrates and products in Glycine max: ATP + L-glutamate + NH3 -> ADP + phosphate + L-glutamine [Tian 2016]
Cofactors in Glycine max: ATP [Tian 2016]
Metals and ions in Glycine max: Mg2+ (required) [Tian 2016]
Inhibitors (-) in Glycine max: enzyme inactivation by ferric chloride reagent (0.2 M FeCl3, 0.12 M trichloroacetic acid, and 2.1% concentrated HCl). Enzyme oxidative inactivation by three different metal-catalyzed oxidation (MCO) systems, composed of air, FeCl3 and reducing agents (DTT, ascorbate or GSH), overview; enzyme inactivation by ferric chloride reagent (0.2 M FeCl3, 0.12 M trichloroacetic acid, and 2.1% concentrated HCl). Enzyme oxidative inactivation by three different metal-catalyzed oxidation (MCO) systems, composed of air, FeCl3 and reducing agents (DTT, ascorbate or GSH), overview [Tian 2016]
Function in Glycine max: physiological function (the C-terminal domain peptide of nod26, a major intrinsic protein that constitutes the major protein component on the symbiosome membrane of N2-fixing soybean nodules, interacts with cytosolic glutamine synthetase GS1beta1. Recombinant soybean GS1beta1 binds the nod26 C-terminal domain with a 1:1 stoichiometry. GS1beta1 also binds to isolated symbiosome membranes, and this binding can be blocked by preincubation with the C-terminal peptide of nod26. In vivo the four cytosolic GS isoforms expressed in soybean nodules interact with full-length nod26) [Masalkar 2010]; Val161 in GS1beta1 is the key residue responsible for the heat stability [Tian 2016]; physiological function (glutamine synthetase in nodule cytosol plays a major role in the assimilation of the ammonium produced by biological nitrogen fixation) [Tian 2016]
Localisation in Glycine max: cytosol [Tian 2016]
Source tissue in Glycine max: root nodule [Tian 2016]
Variants in Glycine max: isozyme GmGS1beta1 can complement the Escherichia coli Gln-auxotrophic strain JW3841-1 effectively at 37°C [Tian 2016]; isozyme GmGS1gamma1 is unable to complement the Escherichia coli Gln-auxotrophic strain JW3841-1 effectively at 37°C. The lack of active GmGS1gamma1 production for the successful complementation at 37°C can be attributed to misfolding or conformational instability caused by increased temperature [Tian 2016]
Subunits in Glycine max: x * 40000, about, recombinant His6-tagged isozyme GS1beta1, SDS-PAGE, x * 39399, about, native isozyme, sequence calculation [Tian 2016]; x * 40000, about, recombinant His6-tagged isozyme GS1gamma1, SDS-PAGE, x * 39399, about, native isozyme, sequence calculation [Tian 2016]
pH optimum in Glycine max: 7.5 (assay at) [Tian 2016]
Temperature optimum in Glycine max: 37 °C (assay at) [Tian 2016]
Thermal stability in Glycine max: the instability of the GmGS1gamma1 in vitro probably reflects the in vivo situation [Tian 2016]; Val161 in GS1beta1 is the key residue responsible for the heat stability [Tian 2016]; 35-60 °C (GmGS1beta1 retains 58% of its original activity after 10 min incubation at 52°C and still about 40% of activity after 10 min at 57°C, thermal inactivation profiles of GmGS1beta1, overview) [Tian 2016]; 35-60 °C (GmGS1gamma1 only retains less than 39% of the initial activity after 10 min incubation at 52°C and is inactivated rapidly above 57°C, thermal inactivation profiles of GmGS1gamma1, overview) [Tian 2016]; 50 °C (50% activity remaining) [Tian 2016]; 60 °C (50% activity remaining) [Tian 2016]
Stability in Glycine max: MgCl2, MgCl2 /Glu, or MgCl2/ATP are effective in stabilizing the enzyme. Glu or ATP also stabilize the enzyme but to a lesser extent. NH4Cl accelerates the enzyme inactivation, even in the presence of MgCl2 [Tian 2016]
Cloning in Glycine max: sequence comparisons and phylogenetic analysis, recombinant expression of His6-tagged isozyme GS1beta1 in Escherichia coli strain BL21(DE3) and in strain JW3841-1, which is Gln-auxotrophic. Isozyme GmGS1beta1 can complement the Escherichia coli Gln-auxotrophic strain JW3841-1 effectively at 37°C [Tian 2016]; sequence comparisons and phylogenetic analysis, recombinant expression of His6-tagged isozyme GS1gamma1 in Escherichia coli strain BL21(DE3) and in strain JW3841-1, which is Gln-auxotrophic. Isozyme GmGS1gamma1 is unable to complement the Escherichia coli Gln-auxotrophic strain JW3841-1 effectively at 37°C [Tian 2016]
Names used in Glycine max: glutamine synthetase cytosolic isozyme 1 (UniProt) [Tian 2016]; glutamine synthetase cytosolic isozyme 2 (UniProt) [Tian 2016]; GS1-2 (UniProt) [Tian 2016]; GS1beta1 [Tian 2016]; GS1gamma1 [Tian 2016]

Protein in Methylococcus capsulatus: studied in [Murrell 1983]
Substrates and products in Methylococcus capsulatus: ATP + L-Glu + NH4+ -> ADP + phosphate + L-Gln [Murrell 1983]; Gln + hydroxylamine + ADP -> gamma-Glutamylhydroxamate + NH4+ + ? [Murrell 1983]; GTP + L-Glu + NH4+ -> GDP + phosphate + L-Gln (59% of the activity relative to ATP) [Murrell 1983]; ITP + L-Glu + NH4+ -> IDP + phosphate + L-Gln (32% of the activity relative to ATP) [Murrell 1983]; TTP + L-Glu + NH4+ -> TDP + phosphate + L-Gln (10% of the activity relative to ATP) [Murrell 1983]; UTP + L-Glu + NH4+ -> UDP + phosphate + L-Gln (10% of the activity relative to ATP) [Murrell 1983]
Metals and ions in Methylococcus capsulatus: Mg2+ (divalent cation required, specificity for Mg2+ in the biosynthetic assay) [Murrell 1983]; Mn2+ (supports activity of adenylylated and deadenylylated enzyme, no other divalent cation can support gamma-glutamyl transferase activity, optimal concentration is 0.3 mM) [Murrell 1983]
Inhibitors (-) in Methylococcus capsulatus: Ala [Murrell 1983]; AMP [Murrell 1983]; Gly [Murrell 1983]; His (weak) [Murrell 1983]; L-Gln [Murrell 1983]; Mg2+ (addition of Mg2+ to the Mn2+-dependent transferase activity) [Murrell 1983]; Ser [Murrell 1983]
KM in Methylococcus capsulatus: 0.15 mM for ADP [Murrell 1983]; 0.6 mM for ATP [Murrell 1983]; 0.72 mM for NH4+ [Murrell 1983]; 2.25 mM for Glu [Murrell 1983]; 14 mM for Glu (hydroxylamine, glutamyl transferase assay) [Murrell 1983]
Specific activity in Methylococcus capsulatus: 306 µmol/min/mg [Murrell 1983]
Subunits in Methylococcus capsulatus: decamer (10 * 60000, SDS-PAGE) [Murrell 1983]
Molecular weight in Methylococcus capsulatus: 60000 Da (10 * 60000, SDS-PAGE) [Murrell 1983]; 617000 Da (gel filtration) [Murrell 1983]
pH optimum in Methylococcus capsulatus: 7.2 [Murrell 1983]
Temperature optimum in Methylococcus capsulatus: 45 °C (gamma-glutamyl transferase assay) [Murrell 1983]
Storage in Methylococcus capsulatus: 25 mM imidazole/HCl buffer, pH 7.15, 5 mM MgCl, 10 mM sodium glutamate, 5 mM 2-mercaptoethanol and 1 mM EDTA, at -80°C completely stable for several months, at 4°C stable for several hours [Murrell 1983]

Protein in Ruminococcus albus: CUS_5996 (Q4ZH57) (8) [Amaya 2005]
Substrates and products in Ruminococcus albus: ATP + L-glutamate + NH4+ -> ADP + phosphate + L-glutamine (biosynthesis of glutamine) [Amaya 2005]; L-glutamine + hydroxylamine + ADP -> gamma-glutamylhydroxamate + NH4+ + ? (gamma-glutamyltransferase activity) [Amaya 2005]
Metals and ions in Ruminococcus albus: Ca2+ (can substitute for Mg2+ in biosynthesis of glutamine with 30% of the efficiency obtained with Mg2+) [Amaya 2005]; Mg2+ (clear preference for Mg2+ in glutamine biosynthesis, optimal concentration is 50 mM) [Amaya 2005]; Mn2+ (optimal concentration is 1 mM, activates gamma-glutamyltransferase activity, glutamine synthetase type III. Can substitute for Mg2+ in biosynthesis of glutamine with 30% of the efficiency obtained with Mg2+) [Amaya 2005]; little or no detectable activity with Mg2+, Ca2+, Co2+ or Fe2+ [Amaya 2005]
KM in Ruminococcus albus: 0.09 mM for ADP (pH 6.4, 37°C, wild-type enzyme) [Amaya 2005]; 1.5 mM for hydroxylamine (pH 6.4, 37°C, mutant enzyme E380A) [Amaya 2005]; 4.5 mM for ATP (pH 6.4, 37°C, wild-type enzyme) [Amaya 2005]; 4.7 mM for hydroxylamine (pH 6.4, 37°C, wild-type enzyme) [Amaya 2005]; 6.45 mM for ATP (pH 6.4, 37°C, mutant enzyme E380A) [Amaya 2005]; 6.8 mM for L-glutamine (pH 6.4, 37°C, wild-type enzyme) [Amaya 2005]
Variants in Ruminococcus albus: E152A (mutant enzyme shows decreased enzymatic activity) [Amaya 2005]; E192A (mutant enzyme shows decreased enzymatic activity) [Amaya 2005]; E194A (mutant enzyme shows decreased enzymatic activity) [Amaya 2005]; E308A (mutation results in an increase in activity in the forward assay compared to wild-type enzyme) [Amaya 2005]; E380A (mutant enzyme shows decreased enzymatic activity) [Amaya 2005]; E77A (no difference to wild-type enzyme in activity) [Amaya 2005]; K318A (mutant enzyme shows decreased enzymatic activity) [Amaya 2005]
Subunits in Ruminococcus albus: monomer (the enzyme is present in solution as monomer and as oligomer) [Amaya 2005]; oligomer (the enzyme is present in solution as monomer and as oligomer) [Amaya 2005]
pH optimum in Ruminococcus albus: 6.2 (glutamine synthesis) [Amaya 2005]; 6.4 (gamma-glutamyltransferase activity, glutamine synthetase type III) [Amaya 2005]
Temperature optimum in Ruminococcus albus: 25-38 °C (gamma-glutamyltransferase activity, glutamine synthetase type III) [Amaya 2005]
Cloning in Ruminococcus albus: glutamine synthetase type III, expression in Escherichia coli BL21 [Amaya 2005]
Purification in Ruminococcus albus: recombinant enzyme glutamine synthetase type III [Amaya 2005]
Names used in Ruminococcus albus: glutamine synthetase type III [Amaya 2005]

Protein in Equus caballus: female Standardbred horses [Manso Filho 2008a]; Standardbred mares [Manso Filho 2008b]
Natural substrates and products in Equus caballus: ATP + L-glutamate + NH3 -> ADP + phosphate + L-glutamine [Manso Filho 2008a]; ATP + L-glutamate + NH3 -> ADP + phosphate + L-glutamine (the enzyme expressed in the plancenta is actively involved in the provision of glutamine to the fetus) [Manso Filho 2008b]
Substrates and products in Equus caballus: ATP + L-glutamate + NH3 -> ADP + phosphate + L-glutamine [Manso Filho 2008b]
Cofactors in Equus caballus: ATP [Manso Filho 2008a, Manso Filho 2008b]
Metals and ions in Equus caballus: Mg2+ [Manso Filho 2008a, Manso Filho 2008b]
Source tissue in Equus caballus: adipose tissue (higher to moderate expression level) [Manso Filho 2008a]; colon (moderate expression level) [Manso Filho 2008a]; gluteus (moderate expression level) [Manso Filho 2008a]; heart [Manso Filho 2008a]; kidney (high expression level) [Manso Filho 2008a]; liver (higher to moderate expression level) [Manso Filho 2008a]; lung (moderate expression level) [Manso Filho 2008a]; mammary gland (high expression level) [Manso Filho 2008a]; pattern of glutamine synthetase expression, overview [Manso Filho 2008a]; pancreas (low expression level) [Manso Filho 2008a]; skeletal muscle (inverse relationship between glutamine synthetase expression and intramuscular glutamine concentration in the horse) [Manso Filho 2008a]; small intestine (low expression level) [Manso Filho 2008a]; thymus (moderate expression level) [Manso Filho 2008a]; uterus (low expression level) [Manso Filho 2008a]; gluteus [Manso Filho 2008b]; liver (high expression level) [Manso Filho 2008b]; placenta (level of expression of glutamine synthetase in equine placenta and pregnant and non-pregnant horns, overview) [Manso Filho 2008b]; uterine horn (level of expression of glutamine synthetase in equine placenta and pregnant and non-pregnant horns, enzyme abundance is higher in pregnant area than in non-pregnant horn, overview) [Manso Filho 2008b]
Names used in Equus caballus: Glutamine synthetase [Manso Filho 2008a, Manso Filho 2008b]; ATP glutamate-ammonia ligase [Manso Filho 2008b]

Protein in Leishmania donovani: E9B8P8 (MHOM/80/IN/Dd8) [Kumar 2017]
Natural substrates and products in Leishmania donovani: ATP + L-glutamate + NH3 <=> ADP + phosphate + L-glutamine [Kumar 2017]
Cofactors in Leishmania donovani: ATP [Kumar 2017]
Metals and ions in Leishmania donovani: Ca2+ (can partially substitute for Mg2+) [Kumar 2017]; Mg2+ (required) [Kumar 2017]; Mn2+ (can partially substitute for Mg2+) [Kumar 2017]; Ni2+ (can partially substitute for Mg2+) [Kumar 2017]; Zn2+ (can partially substitute for Mg2+) [Kumar 2017]
Inhibitors (-) in Leishmania donovani: L-methionine sulfone [Kumar 2017]; L-methionine sulfoximine [Kumar 2017]; Phosphinothricin [Kumar 2017]
KM in Leishmania donovani: 26.3 mM for L-glutamate (recombinant enzyme, pH 7.8, 37°C) [Kumar 2017]
Specific activity in Leishmania donovani: 0.322 µmol/min/mg (enzyme from promastigotes, pH 7.8, 37°C) [Kumar 2017]; 0.7325 µmol/min/mg (recombinant His-tagged enzyme, pH 7.8, 37°C) [Kumar 2017]
Localisation in Leishmania donovani: cytoplasm [Kumar 2017]; presence of mitochondrial targeting sequence and the cleavage localization signal at the N-terminal region in LdGS protein [Kumar 2017]
Source tissue in Leishmania donovani: amastigote [Kumar 2017]; promastigote [Kumar 2017]
Subunits in Leishmania donovani: x * 43500, recombinant His-tagged enzyme, SDS-PAGE [Kumar 2017]
pH optimum in Leishmania donovani: 8 [Kumar 2017]
pH range in Leishmania donovani: 6-11 (activity range) [Kumar 2017]
Temperature optimum in Leishmania donovani: 37 °C (assay at) [Kumar 2017]
Cloning in Leishmania donovani: gene LdGS, the enzyme exists as a single copy gene in parasite genome, sequence comparisons and phylogenetic analysis, recombinant expression of C-terminally His-tagged enzyme in Escherichia coli strain BL21(DE3) [Kumar 2017]
Purification in Leishmania donovani: recombinant His-tagged enzyme from Escherichia coli strain BL21(DE3) by nickel affinity chromatography and dialysis [Kumar 2017]
Names used in Leishmania donovani: LDBPK_060370 [Kumar 2017]; LdGS [Kumar 2017]

Protein in Nitrobacter winogradskyi: studied in [Kumar 1984]
Substrates and products in Nitrobacter winogradskyi: ATP + L-Glu + NH4+ -> ADP + phosphate + L-Gln [Kumar 1984]; Gln + hydroxylamine + ADP -> gamma-Glutamylhydroxamate + NH4+ + ? [Kumar 1984]
Metals and ions in Nitrobacter winogradskyi: Co2+ (divalent cation required, decreasing order of effectiveness at 10 mM in transferase activity: Mn2+, Cu2+, Mg2+, Co2+. For biosynthetic activity: Mg2+, Mn2+, Zn2+/Cu2+, Ni2+) [Kumar 1984]; Cu2+ (divalent cation required, decreasing order of effectiveness at 10 mM in transferase activity: Mn2+, Cu2+, Mg2+, Co2+. For biosynthetic activity: Mg2+, Mn2+, Zn2+/Cu2+, Ni2+) [Kumar 1984]; Mg2+ (divalent cation required, order of effectiveness at 10 mM in transferase activity: Mn2+, Cu2+, Mg2+, Co2+. For biosynthetic activity: Mg2+, Mn2+, Zn2+, Cu2+, Ni2+) [Kumar 1984]; Mn2+ (divalent cation required, order of effectiveness at 10 mM in transferase activity: Mn2+, Cu2+, Mg2+, Co2+. For biosynthetic activity: Mg2+, Mn2+, Zn2+, Cu2+, Ni2+) [Kumar 1984]; Ni2+ (divalent cation required, decreasing order of effectiveness at 10 mM in transferase activity: Mn2+, Cu2+, Mg2+, Co2+. For biosynthetic activity: Mg2+, Mn2+, Zn2+/Cu2+, Ni2+) [Kumar 1984]; Zn2+ (divalent cation required, decreasing order of effectiveness at 10 mM in transferase activity: Mn2+, Cu2+, Mg2+, Co2+. For biosynthetic activity: Mg2+, Mn2+, Zn2+/Cu2+, Ni2+) [Kumar 1984]
Inhibitors (-) in Nitrobacter winogradskyi: Ala [Kumar 1984]; Gly [Kumar 1984]; NH4Cl [Kumar 1984]; Ser [Kumar 1984]; Trp [Kumar 1984]
KM in Nitrobacter winogradskyi: 0.2 mM for NH4+ (biosynthetic assay) [Kumar 1984]; 2.6 mM for hydroxylamine (glutamyltransferase reaction) [Kumar 1984]; 6.3 mM for Glu (biosynthetic assay) [Kumar 1984]; 11.6 mM for Gln (glutamyl transferase reaction) [Kumar 1984]
Specific activity in Nitrobacter winogradskyi: 220 µmol/min/mg [Kumar 1984]
Subunits in Nitrobacter winogradskyi: dodecamer (12 * 58000, SDS-PAGE) [Kumar 1984]
Molecular weight in Nitrobacter winogradskyi: 58000 Da (12 * 58000, SDS-PAGE) [Kumar 1984]; 700000 Da (gel filtration) [Kumar 1984]
pH optimum in Nitrobacter winogradskyi: 7 [Kumar 1984]; 7.8 (deadenylylated form) [Kumar 1984]
Storage in Nitrobacter winogradskyi: -10°C, stable for several weeks [Kumar 1984]

Protein in Corynebacterium callunae: studied in [Ertan 1992]
Substrates and products in Corynebacterium callunae: ATP + L-Glu + NH4+ -> ADP + phosphate + L-Gln [Ertan 1992]; Gln + hydroxylamine + ADP -> gamma-Glutamylhydroxamate + NH4+ + ? (maximal transferase activity with ADP, and good activity with AMP and GDP) [Ertan 1992]
Metals and ions in Corynebacterium callunae: K+ (strongly stimulates transferase activity) [Ertan 1992]; Mg2+ (divalent cation required, specificity for Mg2+ in the biosynthetic assay) [Ertan 1992]; Mg2+ (maximal activity at 30 mM) [Ertan 1992]; Mn2+ (maximal activity at 1 mM) [Ertan 1992]; Mn2+ (required for transferase activity) [Ertan 1992]
Inhibitors (-) in Corynebacterium callunae: Ala [Ertan 1992]; AMP (no inhibition) [Ertan 1992]; ATP [Ertan 1992]; Co2+ (0.5-60 mM, inhibition of Mn2+-dependent transferase activity) [Ertan 1992]; Gly [Ertan 1992]; Mg2+ (between 0.5-60 mM, inhibition of Mn2+-dependent transferase activity) [Ertan 1992]; Ni2+ (0.5-60 mM, inhibition of Mn2+-dependent transferase activity) [Ertan 1992]; Ser [Ertan 1992]; Zn2+ (0.5-60 mM, inhibition of Mn2+-dependent transferase activity) [Ertan 1992]
KM in Corynebacterium callunae: 0.0035 mM for ADP [Ertan 1992]; 1.46 mM for hydroxylamine [Ertan 1992]; 15.2 mM for Gln [Ertan 1992]
pH optimum in Corynebacterium callunae: 7 (biosynthetic assay) [Ertan 1992]; 8 (transferase activity) [Ertan 1992]
Temperature optimum in Corynebacterium callunae: 45 °C (biosynthetic activity) [Ertan 1992]; 55 °C (transferase activity) [Ertan 1992]
Thermal stability in Corynebacterium callunae: 60 °C (20 min, 20% loss of activity) [Ertan 1992]

Protein in Cenchrus americanus: isoenzyme GS1; isoenzyme GS2 [Ghosh 2004]; studied in [Ghosh 2010]
Metals and ions in Cenchrus americanus: Co2+ (activates, isoenzyme GS1) [Ghosh 2004]; Co2+ (activates, isoenzyme GS2) [Ghosh 2004]; Mg2+ (activates, most effectice cation, isoenzyme GS1) [Ghosh 2004]; Mg2+ (activates, most effectice cation, isoenzyme GS2) [Ghosh 2004]
Activators (+) in Cenchrus americanus: Cys (enhances activity) [Ghosh 2004]; cysteine (enhances activity) [Ghosh 2004]
Inhibitors (-) in Cenchrus americanus: ADP [Ghosh 2004]; Ala (noncompetitive with respect to glutamate) [Ghosh 2004]; AMP (competitive with respect to ATP) [Ghosh 2004]; Gly [Ghosh 2004]; Ser (competitive) [Ghosh 2004]
Function in Cenchrus americanus: metabolism (leaves of seedling grown in light for seven days contain about twofold higher glutamine synthetase activity than etiolated leaves. In both light and dark grown seedlings, total glutamine synthetase, isoforms GS1 and GS2 activities decline with plant age with more pronounced effect in leaves of etiolated seedlings. Isoform GS2 declines at a much faster rate than isoform GS1. Exposure of etiolated seedlings to light markedly enhances GS1 and GS2 activity, which is not affected by cycloheximide. Photosynthetic inhibitor dichlorophenyl dimethyl urea inhibits light dependent appearance of glutamine synthetase) [Ghosh 2010]
Localisation in Cenchrus americanus: chloroplast (isoform GS2) [Ghosh 2010]; cytosol (isoform GS1) [Ghosh 2010]
Source tissue in Cenchrus americanus: leaf (isoenzyme GS1) [Ghosh 2004]; leaf (isoenzyme GS2) [Ghosh 2004]; leaf (of seedling) [Ghosh 2010]; seedling (leaf) [Ghosh 2010]
Temperature optimum in Cenchrus americanus: 42 °C (isoenzyme GS1) [Ghosh 2004]; 50 °C (isoenzyme GS2) [Ghosh 2004]
Thermal stability in Cenchrus americanus: isoenzyme GS1 is more thermostable than isoenzyme GS2 [Ghosh 2004]
Purification in Cenchrus americanus: partial, isoenzyme GS1 [Ghosh 2004]; partial, isoenzyme GS2 [Ghosh 2004]

Protein in Sorghum sp.: studied in [Berlicki 2008]
Reaction and mechanism in Sorghum sp.: ATP + L-glutamate + NH3 = ADP + phosphate + L-glutamine (reaction mechanism) [Berlicki 2008]
Natural substrates and products in Sorghum sp.: ATP + L-glutamate + NH3 -> ADP + phosphate + L-glutamine [Berlicki 2008]
Substrates and products in Sorghum sp.: ATP + L-glutamate + NH3 -> ADP + phosphate + L-glutamine (a two-step reaction with phosphorylation of L-glutamate by ATP to give gamma-glutamyl phosphate followed by addition of ammonia and release of phosphate resulting in L-glutamine, phosphate and ADP) [Berlicki 2008]; structure-activity relationship, overview [Berlicki 2008]
Cofactors in Sorghum sp.: ATP [Berlicki 2008]
Metals and ions in Sorghum sp.: Mg2+ [Berlicki 2008]
Inhibitors (-) in Sorghum sp.: (1R,3R)-1-amino-3-(hydroxy(methyl)phosphoryl)cyclohexanecarboxylic acid [Berlicki 2008]; 2-amino-2-ethyl-4-[hydroxy(methyl)phosphoryl]butanoic acid [Berlicki 2008]; 4-phosphonohomoserine [Berlicki 2008]; 4-phosphononorvaline [Berlicki 2008]; 4-[hydroxy(methyl)phosphoryl]isovaline [Berlicki 2008]; structure-activity relationships and inhibitor design, overview [Berlicki 2008]; O-acetyl-4-phosphonohomoserine [Berlicki 2008]; Phosphinothricin (isolated from Streptomyces viridochromogenes) [Berlicki 2008]
Ki in Sorghum sp.: 0.008 mM for Phosphinothricin [Berlicki 2008]; 0.014 mM for 4-phosphonohomoserine [Berlicki 2008]; 0.02 mM for (1R,3R)-1-amino-3-(hydroxy(methyl)phosphoryl)cyclohexanecarboxylic acid [Berlicki 2008]; 0.022 mM for 2-amino-2-ethyl-4-[hydroxy(methyl)phosphoryl]butanoic acid [Berlicki 2008]; 0.024 mM for 4-[hydroxy(methyl)phosphoryl]isovaline [Berlicki 2008]; 0.067 mM for 4-phosphononorvaline [Berlicki 2008]; 0.178 mM for O-acetyl-4-phosphonohomoserine [Berlicki 2008]
Source tissue in Sorghum sp.: seed [Berlicki 2008]
Subunits in Sorghum sp.: decamer [Berlicki 2008]
Names used in Sorghum sp.: Glutamine synthetase [Berlicki 2008]

Protein in Camellia sinensis: A0MZ70 [Yadav 2009]
Reaction and mechanism in Camellia sinensis: ATP + L-glutamate + NH3 = ADP + phosphate + L-glutamine (random catalysis mechanism where the binding order of certain substrates is kinetically preferred by the enzyme) [Yadav 2009]
Substrates and products in Camellia sinensis: ATP + L-glutamate + NH4+ -> ADP + phosphate + L-glutamine [Yadav 2009]
Inhibitors (-) in Camellia sinensis: ADP (competitive inhibitor with respect to ATP and noncompetitive inhibitor versus both glutamate and ammonium) [Yadav 2009]; L-glutamine (noncompetitive) [Yadav 2009]; phosphate (noncompetitive) [Yadav 2009]
Ki in Camellia sinensis: 0.2 mM for ADP (substrate NH4+, pH 7.8) [Yadav 2009]; 0.47 mM for ADP (substrate ATP, pH 7.8) [Yadav 2009]; 0.7 mM for ADP (substrate L-glutamate, pH 7.8) [Yadav 2009]; 6.2 mM for phosphate (substrate ATP, pH 7.8) [Yadav 2009]; 6.6 mM for L-glutamine (substrate L-glutamate, pH 7.8) [Yadav 2009]; 7.4 mM for L-glutamine (substrate NH4+, pH 7.8) [Yadav 2009]; 9.2 mM for L-glutamine (substrate ATP, pH 7.8) [Yadav 2009]; 12.8 mM for phosphate (substrate NH4+, pH 7.8) [Yadav 2009]; 17.3 mM for phosphate (substrate L-glutamate, pH 7.8) [Yadav 2009]
KM in Camellia sinensis: 5.2 mM for NH4+ (pH 7.8) [Yadav 2009]; 6 mM for ATP (pH 7.8) [Yadav 2009]; 9 mM for L-glutamate (pH 7.8) [Yadav 2009]
kcat in Camellia sinensis: 11.6 s-1 for ATP (pH 7.8) [Yadav 2009]; 13.5 s-1 for NH4+ (pH 7.8) [Yadav 2009]; 15.2 s-1 for L-glutamate (pH 7.8) [Yadav 2009]
kcat/KM in Camellia sinensis: 1.69 mM-1 s-1 for L-glutamate (pH 7.8) [Yadav 2009]; 1.9 mM-1 s-1 for ATP (pH 7.8) [Yadav 2009]; 2.6 mM-1 s-1 for NH4+ (pH 7.8) [Yadav 2009]
Crystal structure in Camellia sinensis: computational study on folding state [Yadav 2009]

Protein in Avicennia marina: Q9AXD8 [Zhao 2014]
Natural substrates and products in Avicennia marina: ATP + L-glutamate + NH3 <=> ADP + phosphate + L-glutamine [Zhao 2014]
Cofactors in Avicennia marina: ATP [Zhao 2014]
Metals and ions in Avicennia marina: Al3+ (results in 8.91tivity compared to Mg2+) [Zhao 2014]; Ca2+ (results in 43.9% activity compared to Mg2+) [Zhao 2014]; Co2+ (results in 109.1% activity compared to Mg2+) [Zhao 2014]; Cu2+ (results in 22.2% activity compared to Mg2+) [Zhao 2014]; Fe2+ (results in 22.3% activity compared to Mg2+) [Zhao 2014]; Mg2+ (required) [Zhao 2014]; Mn2+ (results in 17.12% activity compared to Mg2+) [Zhao 2014]; Ni2+ (results in 8.92% activity compared to Mg2+) [Zhao 2014]; Zn2+ (results in 9.58% activity compared to Mg2+) [Zhao 2014]
Function in Avicennia marina: metabolism (the glutamine synthetase/glutamate synthase cycle is considered as the major pathway for ammonium assimilation and regulation of nitrogen metabolism in higher plants) [Zhao 2014]; physiological function (glutamine synthetase catalyzes the formation of glutamine from glutamate in the presence of NH4+, ATP, and metal cations. The reaction is the rate-limiting step in the control of N-assimilation and N-recycling during growth and development of plants) [Zhao 2014]
Localisation in Avicennia marina: cytosol [Zhao 2014]
Subunits in Avicennia marina: x * 39300, recombinant His-tagged enzyme, SDS-PAGE [Zhao 2014]
pH optimum in Avicennia marina: 6.5 (rcombinant enzyme) [Zhao 2014]
Temperature optimum in Avicennia marina: 35 °C (assay at) [Zhao 2014]
Temperature range in Avicennia marina: 30-42 °C (activity range) [Zhao 2014]
pH stability in Avicennia marina: the remarkable stability of the enzyme under alkaline pH might be an environmental adaptation of Avicennia marina that grows in a highly alkaline environment [Zhao 2014]; 4-10 (the enzyme is fairly stable at pH 4.0-10.0, while he highest stability is observed at pH 7.0-9.0) [Zhao 2014]
Thermal stability in Avicennia marina: 45 °C (purified recombinant enzyme, enzymatic activity of AmGLN1 is lost after 30 min of incubation at 45°C) [Zhao 2014]
Cloning in Avicennia marina: DNA and amino acid sequence determination and analysis, sequence comparisons and phylogenetic tree, recombinant expression of His-tagged enzyme in Escherichia coli strain glnA mutant JW3841-1, the recombinant enzyme can complement the auxotrophic strain [Zhao 2014]
Purification in Avicennia marina: recombinant His-tagged enzyme from Escherichia coli strain glnA mutant JW3841-1 by nickel affinity chromatography and dialysis [Zhao 2014]
Names used in Avicennia marina: AmGLN1 [Zhao 2014]

Protein in Squalus acanthias: studied in [Shankar 1985]; P41320 [Matthews 2005]
Natural substrates and products in Squalus acanthias: ATP + L-Glu + NH4+ -> ? (first step in urea synthesis) [Shankar 1985]
Substrates and products in Squalus acanthias: ATP + L-Glu + NH4+ -> ADP + phosphate + L-Gln [Shankar 1985]
Metals and ions in Squalus acanthias: Mg2+ (Mg2+ in excess of that required for formation of MgATP2- is required for maximal activity) [Shankar 1985]; Mn2+ (cannot effectively replace Mg2+) [Shankar 1985]
Activators (+) in Squalus acanthias: ethylene glycol (4-8%, 50% activation) [Shankar 1985]
Inhibitors (-) in Squalus acanthias: Ca2+ (inhibits in presence of Mg2+) [Shankar 1985]; F- [Shankar 1985]; Urea (physiological concentrations of urea inhibit, at least when ATP and/or glutamate are nonsaturating. Inhibition is partially reversed by trimethylamine-N-oxide) [Shankar 1985]
Specific activity in Squalus acanthias: 55.8 µmol/min/mg [Shankar 1985]
Localisation in Squalus acanthias: mitochondrion [Shankar 1985]; cytoplasm (neural enzyme is retained in the cytoplasm. Two different glutamine synthetase transcripts are generated by tissue-specific alternative splicing. The liver transcript contains an alternative exon that is not present in the neural one) [Matthews 2005]; mitochondrion (liver enzyme is targeted to mitochondria. Two different glutamine synthetase transcripts are generated by tissue-specific alternative splicing. The liver transcript contains an alternative exon that is not present in the neural one. This exon leads to acquisition of an upstream in-frame start codon and formation of a mitochondrial targeting signal) [Matthews 2005]
Source tissue in Squalus acanthias: liver (liver enzyme is targeted to mitochondria. Two different glutamine synthetase transcripts are generated by tissue-specific alternative splicing. The liver transcript contains an alternative exon that is not present in the neural one. This exon leads to acquisition of an upstream in-frame start codon and formation of a mitochondrial targeting signal) [Matthews 2005]; spinal cord (neural enzyme is retained in the cytoplasm. Two different glutamine synthetase transcripts are generated by tissue-specific alternative splicing. The liver transcript contains an alternative exon that is not present in the neural one) [Matthews 2005]
Subunits in Squalus acanthias: x * 46000, SDS-PAGE [Shankar 1985]
Molecular weight in Squalus acanthias: 46000 Da (x * 46000, SDS-PAGE) [Shankar 1985]; 200000 Da (gel filtration, in presence of Mg2+, MgATP2-, and L-Glu the enzyme has a MW of 400000, reversible dissociation from the 400000 MW form to a species of MW 200000 in the absence of MgATP2- and L-Glu) [Shankar 1985]; 400000 Da (gel filtration, in presence of Mg2+, MgATP2-, and L-Glu, reversible dissociation to a species of MW 200000 in the absence of MgATP2- and L-Glu) [Shankar 1985]
pH optimum in Squalus acanthias: 7.1-7.4 [Shankar 1985]
pH range in Squalus acanthias: 6.5-8 (half-maximal activity at pH 6.5 and 8.0) [Shankar 1985]
Stability in Squalus acanthias: stability is enhanced by the presence of ethylene glycol [Shankar 1985]
Storage in Squalus acanthias: -20°C, 10 mM MgSO4, 4 mM ATP, 50 mM glutamate, 100 mM NaCl, 10% ethylene glycol, 20 mM Hepes buffer, pH 7.4, less than 5% loss of activity per week [Shankar 1985]

References:
[Chen 1985] Chen, J.; Kennedy, I.R. Purification and properties of lupin nodule glutamine synthetase (1985), Phytochemistry, 24, 2167-2172.
[Shankar 1985] Shankar, R.A.; Anderson, P.M. Purification and properties of glutamine synthetase from liver of Squalus acanthias (1985), Arch. Biochem. Biophys., 239, 248-259.
[Kumar 1984] Kumar, S.; Nicholas, D.J.D. Purification, properties and regulation of glutamine synthetase from Nitrobacter agilis (1984), J. Gen. Microbiol., 130, 959-966.
[Murrell 1983] Murrell, J.C.; Dalton, H. Purification and properties of glutamine synthetase from Methylococcus capsulatus (1983), J. Gen. Microbiol., 129, 1187-1196.
[Ertan 1992] Ertan, H. Some properties of glutamate dehydrogenase, glutamine synthetase and glutamate synthase from Corynebacterium callunae (1992), Arch. Microbiol., 158, 35-41.
[Matthews 2005] Matthews, G.D.; Gould, R.M.; Vardimon, L. A single glutamine synthetase gene produces tissue-specific subcellular localization by alternative splicing (2005), FEBS Lett., 579, 5527-5534.
[Ghosh 2004] Ghosh, S. Partial purification, characterization and properties of two isoforms of glutamine synthetase from Pennisetum glaucum L. leaves (2004), Indian J. Biochem. Biophys., 41, 288-293.
[Amaya 2005] Amaya, K.R.; Kocherginskaya, S.A.; Mackie, R.I.; Cann, I.K. Biochemical and mutational analysis of glutamine synthetase type III from the rumen anaerobe Ruminococcus albus 8 (2005), J. Bacteriol., 187, 7481-7491.
[Manso Filho 2008a] Manso Filho, H.C.; Costa, H.E.; Wang, Y.; McKeever, K.H.; Watford, M. Distribution of glutamine synthetase and an inverse relationship between glutamine synthetase expression and intramuscular glutamine concentration in the horse (2008), Comp. Biochem. Physiol. B, 150, 326-330.
[Berlicki 2008] Berlicki, L. Inhibitors of glutamine synthetase and their potential application in medicine (2008), Mini Rev. Med. Chem., 8, 869-878.
[Manso Filho 2008b] Manso Filho, H.C.; Costa, H.E.; Wu, G.; McKeever, K.H.; Watford, M. Equine placenta expresses glutamine synthetase (2008), Vet. Res. Commun., 33, 175-183.
[Yadav 2009] Yadav, S.K. Computational structural analysis and kinetic studies of a cytosolic glutamine synthetase from Camellia sinensis (L.) O. Kuntze (2009), Protein J., 28, 428-434.
[Masalkar 2010] Masalkar, P.; Wallace, I.S.; Hwang, J.H.; Roberts, D.M. Interaction of cytosolic glutamine synthetase of soybean root nodules with the C-terminal domain of the symbiosome membrane nodulin 26 aquaglyceroporin (2010), J. Biol. Chem., 285, 23880-23888.
[Ghosh 2010] Ghosh, S. Role of light in the appearance of glutamine synthetase in leaves of Pennisetum glaucum (2010), J. Plant Biochem. Biotechnol., 19, 28-31.
[Tian 2016] Tian, Y.; Wang, R.; Zhao, W.; X, J.; Xing, X.; Fu, X.; Peng, R.; Yao, Q. Distinct properties of two glutamine synthetase isoforms in soybean root nodules (2016), Appl. Biochem. Microbiol., 52, 643-649 .
[Kumar 2017] Kumar, V.; Yadav, S.; Soumya, N.; Kumar, R.; Babu, N.K.; Singh, S. Biochemical and inhibition studies of glutamine synthetase from Leishmania donovani (2017), Microb. Pathog., 107, 164-174 .
[Zhao 2014] Zhao, W.; Yang, J.; Tian, Y.; Fu, X.; Zhu, B.; Xue, Y.; Gao, J.; Han, H.J.; Peng, R.; Yao, Q.H. Expression, purification, and characterization of recombinant mangrove glutamine synthetase (2014), Mol. Biol. Rep., 41, 7575-7583 .